HDAC2
Organism: Homo sapiens

Complexes listed under this subunit:
NCOR1, HDAC2, SIN3A [KEGG-MEDICUS]
HDAC2, SIN3A, RCOR1 [KEGG-MEDICUS]
SIN3B, HDAC2, PHF12 [PDB; PDB:8bpb, PDB:8bpc]
HDAC2, KBTBD4 x2, RCOR1 [PDB; PDB:9dtq, PDB:9i2c]
HDAC2, KBTBD4 x2 [PDB; PDB:9ggm, PDB:9ggn, PDB:9ggl]
SIN3B, HDAC2, PHF12, MORF4L1 [PDB; PDB:8c60, PDB:8bpa]
XFIM: KDM1A, ZMYM3, HDAC2, GTF2IRD1 [Compleat; PMID 12493763]
ATR-HDAC2 complex: ATR, HDAC2 [CORUM, Compleat; PMID 10545197]
TBX20-HDAC2 repressor complex: HDAC2, TBX20 [CORUM; PMID 24024827]
CoREST-HDAC2 complex: HDAC2, RCOR1 [CORUM, Compleat; PMID 11516394]
AJUBA-GFI1-HDAC2 complex: HDAC2, AJUBA, GFI1 [CORUM; PMID 18805794]
SNF2h-HDAC12 complex: SMARCA5, HDAC2 [CORUM, Compleat; PMID 15775975]
ATR-HDAC2-CHD4 complex: ATR, CHD4, HDAC2 [CORUM, Compleat; PMID 10545197]
MAD1-mSin3A-HDAC2 complex: MXD1, HDAC2, SIN3A [CORUM, Compleat; PMID 9150134]
NCOR-SIN3-RPD3 complex: SIN3B, HDAC2, SIN3A, NCOR2 [CORUM, Compleat; PMID 9139820]
CDH4-HDAC2-MTA2-RBBP7-TWIST1 complex: MTA2, CHD4, TWIST1, RBBP7, HDAC2 [CORUM; PMID 20714342]
HDAC2 x3 [PDB; PDB:7ltk, PDB:7moy, PDB:6g3o, PDB:7zzt, PDB:7zzo, PDB:3max, PDB:6xdm, PDB:6wbz]
ESR1-CDK7-CCNH-MNAT1-MTA1-HDAC2 complex: ESR1, CDK7, CCNH, MNAT1, MTA1, HDAC2 [CORUM, Compleat; PMID 12527756]
MiDAC histone deacetylase complex, HDAC2 variant: MIDEAS, HDAC2, DNTTIP1 [ComplexPortal; PMID 14755292, 25653165, 32591534]
MIER1 histone deacetylase complex, HDAC2 variant: MIER1, HDAC2 [ComplexPortal; PMID 28046085, 14755292, 37099381, 12482978]
MIER2 histone deacetylase complex, HDAC2 variant: MIER2, HDAC2 [ComplexPortal; PMID 28046085, 14755292, 37099381, 12482978]
CoREST transcriptional corepressor complex, RCOR1-HDAC2 variant: KDM1A, HDAC2, RCOR1 [ComplexPortal; PMID 16140033, 14755292, 32101746]
CoREST transcriptional corepressor complex, RCOR2-HDAC2 variant: KDM1A, RCOR2, HDAC2 [ComplexPortal; PMID 16140033, 16885027, 14755292, 32101746]
CoREST transcriptional corepressor complex, RCOR3-HDAC2 variant: KDM1A, HDAC2, RCOR3 [ComplexPortal; PMID 16140033, 16885027, 14755292, 32101746]
BRM-SIN3A-HDAC complex: ARID1A, PRMT5, ACTL6A, SMARCA2, SMARCB1, SMARCC2, HDAC2, SMARCC1, SMARCD2, SMARCE1, SMARCD1, SIN3A [CORUM, Compleat; PMID 14559996]
BRG1-SIN3A-HDAC containing SWI/SNF remodeling complex I: ARID1A, PRMT5, ACTL6A, SMARCA4, SMARCB1, SMARCC2, HDAC2, SMARCC1, SMARCE1, SMARCD1, SIN3A [CORUM, Compleat; PMID 14559996]